Reaction: NADH + R-CO-R' = R-CHOH-R' + NAD(+)
Not balanced or not checked.
Compounds:
- NADH (MNXM10; chebi:57945), C21H27N7O14P2, charge -2, SMILES NC(=O)C1=CN([C@@H]2O[C@H](COP(=O)([O-])OP(=O)([O-])OC[C@H]3O[C@@H](N4C=NC5=C4N=CN=C5N)[C@H](O)[C@@H]3O)[C@@H](O)[C@H]2O)C=CC1
- R-CO-R' (MNXM736422; seedM:cpd11872)
- R-CHOH-R' (MNXM728687; seedM:cpd11901)
- NAD(+) (MNXM8; chebi:57540), C21H26N7O14P2, charge -1, SMILES NC(=O)C1=CC=C[N+]([C@@H]2O[C@H](COP(=O)([O-])OP(=O)([O-])OC[C@H]3O[C@@H](N4C=NC5=C4N=CN=C5N)[C@H](O)[C@@H]3O)[C@@H](O)[C@H]2O)=C1

The same reaction in each source database:
- ModelSEED: NAD + R-CHOH-R' = NADH + H+ + R-CO-R'

Names: Secondary_alcohol:NAD+ oxidoreductase

Source identifiers: ModelSEED rxn14386
MetaNetX MNXR146998
